microRNA: hsa-miR-1538
Species: Mus musculus
Database: miRTarBase
Content: experimentally tested microRNA to target interactions; genes are those of the organism named

Weak evidence from HITS-CLIP聽, PMID 24038734 (1):
- Tmem127 (transmembrane protein 127)
